Pyridoxine 5'-phosphate biosynthesis in Yersinia pseudotuberculosis serotype O:3 (strain YPIII)

Class: Cofactor biosynthesis

Sub-pathway: pyridoxine 5'-phosphate from D-erythrose 4-phosphate
Step 2 of 5: Erythronate-4-phosphate dehydrogenase, gene pdxB (YPK_1527), UniProt B1JGI0, EC 1.1.1.290
  4-phospho-D-erythronate + NAD(+) = (R)-3-hydroxy-2-oxo-4-phosphooxybutanoate + NADH + H(+) [RHEA:18829]
  Location: Cytoplasm
  Evidence for the pathway: by sequence model
Step 3 of 5: Phosphoserine aminotransferase, gene serC (YPK_2671), UniProt B1JRE0, EC 2.6.1.52
  O-phospho-L-serine + 2-oxoglutarate = 3-phosphooxypyruvate + L-glutamate [RHEA:14329]
  4-(phosphooxy)-L-threonine + 2-oxoglutarate = (R)-3-hydroxy-2-oxo-4-phosphooxybutanoate + L-glutamate [RHEA:16573]
  Cofactors: pyridoxal 5'-phosphate
  Location: Cytoplasm
  Evidence for the pathway: by sequence model
Step 4 of 5: 4-hydroxythreonine-4-phosphate dehydrogenase, gene pdxA (YPK_3572), UniProt B1JKY2, EC 1.1.1.262
  4-(phosphooxy)-L-threonine + NAD(+) = 3-amino-2-oxopropyl phosphate + CO2 + NADH [RHEA:32275]
  Cofactors: Zn(2+), Mg(2+), Co(2+)
  Location: Cytoplasm
  Evidence for the pathway: by sequence model
